Biosynthesis of viobactin in Chromobacterium violaceum ATCC 12472

Organism: Chromobacterium violaceum ATCC 12472 (NCBI taxon 243365)
Biosynthetic class: NRPS, Type I
Locus: AE016825.1, positions 2407021-2431813
Annotation: completeness unknown, quality questionable.

Compounds
- viobactin: bioactivity: siderophore

Genes, in cluster order
- fepA (CV_2230, AAQ59902.1): enterobactin-iron outermembrane receptor protein. predicted role: transport
- fes (CV_2231, AAQ59903.1): enterochelin esterase. predicted role: biosynthetic, additional; domains Peptidase_S9
- CV_2232 (AAQ59904.1): probable MbtH-like protein. predicted role: biosynthetic, additional
- cbsF (CV_2233, AAQ59905.1): synthetase CbsF. predicted role: biosynthetic; domain order Condensation_Starter - AMP-binding - PCP - Epimerization - Condensation_DCL - AMP-binding - PCP - Thioesterase
- fepC (CV_2234, AAQ59906.1): enterobactin-iron transport system ATP-binding protein. predicted role: transport
- fepG (CV_2235, AAQ59907.1): enterobactin-iron transport system permease protein. predicted role: transport
- fepD (CV_2236, AAQ59908.1): enterobactin-iron transport system permease protein. predicted role: transport
- CV_2237 (AAQ59909.1): probable POT family transport protein. predicted role: transport
- CV_2238 (AAQ59910.1): hypothetical protein
- fepB (CV_2239, AAQ59911.2): ferrienterobactin-binding periplasmic protein precursor. predicted role: transport
- CV_2240 (AAQ59912.1): probable multidrug efflux protein. predicted role: transport
- acrB (CV_2241, AAQ59913.1): acriflavin resistance protein B. predicted role: transport
- ibeB (CV_2242, AAQ59914.1): outer membrane drug efflux lipoprotein. predicted role: transport

References: PMID 31570563, doi:10.1128/iai.00577-19